MNXR201047: reaction in the MetaNetX namespace

Reaction: a 5'-end 5'-phospho-ribonucleoside-RNA (MNXM1091045) + a 3'-end ribonucleotide-RNA (MNXM1563263) = a ribonucleotidyl-ribonucleotide-RNA (MNXM1563241) + H2O (WATER)
Not balanced or not checked.

The same reaction in each source database:
- Rhea 68096: a ribonucleotidyl-ribonucleotide-RNA + H2O = a 3'-end ribonucleotide-RNA + a 5'-end 5'-phospho-ribonucleoside-RNA + H(+)
